Organism: Ruthia magnifica subsp. Calyptogena magnifica

Sub-pathway: GMP from XMP (L-Gln route)
Step 1 of 1: GMP synthase [glutamine-hydrolyzing], gene guaA (Rmag_0914), UniProt A1AXH0, EC 6.3.5.2
  XMP + L-glutamine + ATP + H2O = GMP + L-glutamate + AMP + diphosphate + 2 H(+) [RHEA:11680]
  Function: Catalyzes the synthesis of GMP from XMP.
  Evidence for the pathway: by sequence model

Pathway: GMP biosynthesis (purine metabolism) in Ruthia magnifica subsp. Calyptogena magnifica.
